# Nitrate/nitrite sensor protein narQ (narQ, b2469, UniProt P27896)

Organism: Escherichia coli K-12 MG1655
EC: 2.7.13.3
Location: Cell inner membrane; Multi-pass membrane protein
General function: Signal transduction mechanisms
Specific function: Acts as a sensor for nitrate/nitrite and transduces signal of nitrate/nitrite availability to the narL/narP proteins. NarQ probably activates narL and narP by phosphorylation. NarQ probably negatively regulates the narL protein by dephosphorylation

## Metabolites
Adenosine triphosphate; ADP

## Gene Ontology
Component: cell part; integral to membrane; intrinsic to membrane; membrane part
Function: adenyl nucleotide binding; adenyl ribonucleotide binding; ATP binding; binding; catalytic activity; kinase activity; molecular transducer activity; nucleoside binding; protein binding; protein dimerization activity; protein histidine kinase activity; protein kinase activity; purine nucleoside binding; signal transducer activity; transferase activity; transferase activity, transferring phosphorus-containing groups; two-component sensor activity
Process: biological regulation; cellular metabolic process; metabolic process; peptidyl-histidine phosphorylation; phosphate metabolic process; phosphorus metabolic process; phosphorylation; protein amino acid phosphorylation; regulation of biological process; regulation of cellular process; signal transduction; signal transmission; signaling process; two-component signal transduction system (phosphorelay)

## References
PMID 9278503, PMID 1508040, PMID 15919996, PMID 16738553, PMID 1528845, PMID 9205837